MNXR168642: reaction in the MetaNetX namespace

Reaction: AH2 + 2-glyceryl-prostaglandin G2 = 2-glyceryl-prostaglandin H2 + A + H2O
Not balanced or not checked.
Compounds:
- AH2 (MNXM1105763; chebi:17499), H4*, charge 0, SMILES [H][*]([H])([H])[H]
- 2-glyceryl-prostaglandin G2 (MNXM146062; chebi:85165), C23H38O8, charge 0, SMILES CCCCC[C@@H](/C=C/[C@@H]1[C@@H](C/C=C\CCCC(=O)OC(CO)CO)[C@@H]2C[C@H]1OO2)OO
- 2-glyceryl-prostaglandin H2 (MNXM35080; chebi:85166), C23H38O7, charge 0, SMILES CCCCC[C@H](O)/C=C/[C@@H]1[C@@H](C/C=C\CCCC(=O)OC(CO)CO)[C@@H]2C[C@H]1OO2
- A (MNXM35; chebi:13193), H4*, charge 0, SMILES [H][*]([H])([H])[H]
- H2O (WATER; mnx:WATER), H2O, charge 0, SMILES [H]O[H]

The same reaction in each source database:
- Rhea 45292: 2-glyceryl-prostaglandin G2 + AH2 = 2-glyceryl-prostaglandin H2 + A + H2O
